# CCND1-CDK6 complex

Organism: Homo sapiens
Source: CORUM
Cell line: SaOS-2 cells; U2-OS cells
Purification: coimmunoprecipitation; far western blotting; fluorescence microscopy
Reference: PMID 9447971

Endogenous D-type cyclins, acting with cdk4/6, are able to phosphorylate pRb only partially, a process that is likely to be completed by cyclin E-cdk2 complexes.

Subunits (2):
- CCND1 (cyclin D1): G1/S-specific cyclin-D1
- CDK6 (cyclin dependent kinase 6): Cyclin-dependent kinase 6

Functions: mitotic cell cycle; nucleus; protein phosphorylation; cyclin D1-CDK6 complex
